Capn6: innate immunity interactions
Curated in InnateDB. Organism: Mus musculus.

Eed interacts with Capn6 (physical association). coimmunoprecipitation, stem cell, embryo, PMID 24457600; affinity chromatography technology, PMID 24457600